MNXR118364: arylamine N-acetyltransferase

Reaction: acetyl-CoA + 3-amino-4-hydroxybenzaldehyde = 3-acetylamino-4-hydroxybenzaldehyde + H(+) + CoA
Mass and charge balanced.
EC numbers: 2.3.1.5 (arylamine N-acetyltransferase)

The same reaction in each source database:
- MetaCyc RXN-13871: 3-amino-4-hydroxybenzaldehyde + acetyl-CoA => H+ + 3-acetylamino-4-hydroxybenzaldehyde + coenzyme A
- Rhea 14241: 3-amino-4-hydroxybenzaldehyde + acetyl-CoA = 3-acetylamino-4-hydroxybenzaldehyde + CoA + H(+)
- ModelSEED rxn41514: Acetyl-CoA + 3-amino-4-hydroxybenzaldehyde = CoA + H+ + 3-acetylamino-4-hydroxybenzaldehyde
